enilconazole
Gallus gallus, Comparative Toxicogenomics Database, MeSH C017435

Interactions in context:
- enilconazole inhibits the reaction [[6-fluorotestosterone co-treated with Norgestrel] binds to and results in increased activity of AR protein] (PMID 33049310)
- enilconazole binds to and results in increased activity of ESR1 protein (PMID 33049310)
